N-Acetylmuramoyl-Ala
KEGG compound C02999
Also called: N-Acetyl-D-muramoyl-L-alanine

Properties:
  Formula: C14H24N2O9
  Exact mass: 364.1482
  Mol weight: 364.3484

Reactions:
  N-Acetylmuramoyl-Ala + H2O <=> N-Acetylmuramate + L-Alanine (R04112, EC 3.5.1.28)

Cross-references:
  PubChem: 5908
  ChEBI: 28920
  3DMET: B01618
  NIKKAJI: J2.740.336K
